Biosynthesis of Siderophore Group Nonribosomal Peptides (SMP0000783, PW000760)

Organism: Escherichia coli
Category: Metabolite Pathway / Metabolic

Reactions and transport:
1. Ferric enterobactin [Periplasmic Space] + Adenosine triphosphate [Cytosol] + Water [Cytosol] => Ferric enterobactin [Periplasmic Space] + Adenosine diphosphate [Cytosol] + Hydrogen Ion [Cytosol]; enzyme: ferric enterobactin ABC transporter (fepD, fepB, fepG, fepC) in Inner Membrane
2. Transport: Ferric enterobactin [Extracellular Space] => Ferric enterobactin [Periplasmic Space]; transporter: ferric enterobactin outer membrane transport complex (exbD, fepA, exbB, tonB)
3. Ferric enterobactin + 3 Water => 3 Hydrogen Ion + Fe3+ + 3 2,3-Dihydroxybenzoylserine; enzyme: Enterochelin esterase (fes)
4. Ferric enterobactin => Fe2+ + enterobactin; in Cytoplasm
5. Transport: enterobactin [Periplasmic Space] => enterobactin [Extracellular Space]; transporter: EntS-TolC Enterobactin Efflux Transport System (tolC, entS)
6. Transport: enterobactin [Cytosol] => enterobactin [Periplasmic Space]; transporter: Enterobactin exporter entS (entS)
7. Transport: Sodium [Periplasmic Space] + L-Serine [Periplasmic Space] => Sodium [Cytosol] + L-Serine [Cytosol]; transporter: Serine/threonine transporter sstT (sstT)
8. Chorismate => isochorismate; enzyme: Isochorismate synthase entC (entC); EC 5.4.4.2
9. Water + isochorismate => Pyruvic acid + (2S,3S)-2,3-dihydroxy-2,3-dihydrobenzoate; enzyme: Isochorismatase (entB); in Cytoplasm
10. NAD + (2S,3S)-2,3-dihydroxy-2,3-dihydrobenzoate => 2,3-Dihydroxybenzoic acid + Hydrogen Ion + NADH; enzyme: 2,3-dihydro-2,3-dihydroxybenzoate dehydrogenase (entA); EC 1.3.1.28; in Cytosol
11. 3 2,3-Dihydroxybenzoic acid + 6 Adenosine triphosphate + 3 L-Serine => 3 Hydrogen Ion + 6 Adenosine monophosphate + enterobactin + 6 Pyrophosphate; enzyme: enterobactin synthase (entB, entD, entE, entF); EC 6.3.2.14; in Cytoplasm
12. 2,3-Dihydroxybenzoic acid + Adenosine triphosphate <=> (2,3-Dihydroxybenzoyl)adenylic acid + Pyrophosphate; enzyme: Isochorismatase (entB); EC 6.3.2.14

Linked pathways:
Phenylalanine Biosynthesis (SMP0000827) via Chorismate; Tyrosine Biosynthesis (SMP0000826) via Chorismate; Tryptophan Metabolism (SMP0000835) via Chorismate

Proteins:
Protein tonB (tonB, P02929); Ferrienterobactin receptor (fepA, P05825); Biopolymer transport protein exbD (exbD, P0ABV2); Enterochelin esterase (fes, P13039); 2,3-dihydro-2,3-dihydroxybenzoate dehydrogenase (entA, P15047); Isochorismatase (entB, P0ADI4); Serine/threonine transporter sstT (sstT, P0AGE5); Ferrienterobactin-binding periplasmic protein (fepB, P0AEL6); Isochorismate synthase entC (entC, P0AEJ2); Outer membrane protein tolC (tolC, P02930); Ferric enterobactin transport system permease protein fepG (fepG, P23877); 4'-phosphopantetheinyl transferase entD (entD, P19925); Enterobactin exporter entS (entS, P24077); Biopolymer transport protein exbB (exbB, P0ABU7); Ferric enterobactin transport ATP-binding protein fepC (fepC, P23878); Enterobactin synthase component E (entE, P10378); Enterobactin synthase component F (entF, P11454); Ferric enterobactin transport system permease protein fepD (fepD, P23876)

Metabolites:
(2,3-Dihydroxybenzoyl)adenylic acid; (2S,3S)-2,3-dihydroxy-2,3-dihydrobenzoate; 2,3-Dihydroxybenzoic acid; 2,3-Dihydroxybenzoylserine; Adenosine diphosphate; Adenosine monophosphate; Adenosine triphosphate; Chorismate; Fe2+; Fe3+; Ferric enterobactin; Hydrogen Ion; L-Serine; NAD; NADH; Pyrophosphate; Pyruvic acid; Sodium; Water; enterobactin; isochorismate

Summary:
2,3-Dihydroxybenzoate is created from chorismate through isochorismate and 2,3-dihydroxy-2,3-dihydrobenzoate. The biosynthesis of 2,3-dihydroxybenzoate starts from chorismate being converted into isochorismate through isochorismate synthase entC. The N-terminal isochorismate lyase domain of EntB adds hydrogen to the pyruvate group of isochorismate to create 2,3-dihydro-2,3-dihydroxybenzoate. this latter compound to 2,3-dihydroxybenzoate is then converted by the catalyzation of EntA dehydrogenase. This compound then interacts with L-serine and ATP through the enterobactin synthase protein complex resulting in the production of enterobactin. Enterobactin is exported into the periplasmic space through the enterobactin exporter entS. Enterobactin is then exported into the environment through the outer membrane protein TolC. In the environment, enterobactin reacts with iron to produce ferric enterobactin. It is then imported into the periplasmic space through a ferric enterobactin outer membrane transport complex. Ferric enterobactin continues it's journey and enters the cytoplasm via a ferric enterobactin ABC transporter. Once inside the cytoplasm, ferric enterobactin spontaneously releases the iron ion from the enterobactin. Alternatively, it can react with water through an enterochelin esterase resulting in the release of 2,3-dihydroxybenzoylserine, Fe3+, and hydrogen ions.

References:
PMID 26443780, PMID 18331064, PMID 2536681, PMID 8655506, PMID 9795253, PMID 2521621, PMID 2139796, PMID 2521622, PMID 21166461, PMID 1838574, PMID 1787794, PMID 9278503, PMID 6312426, PMID 2216730, PMID 2533240, PMID 2526281, PMID 8905232, PMID 1826089, PMID 3040